Organism: Shewanella frigidimarina (strain NCIMB 400)

Member: tRNA-cytidine(32) 2-sulfurtransferase, gene ttcA (Sfri_2020), UniProt Q082E9, EC 2.8.1.-
  cytidine(32) in tRNA + S-sulfanyl-L-cysteinyl-[cysteine desulfurase] + AH2 + ATP => 2-thiocytidine(32) in tRNA + L-cysteinyl-[cysteine desulfurase] + A + AMP + diphosphate + H(+) [RHEA:57048]
  Cofactors: Mg(2+), [4Fe-4S] cluster
  Location: Cytoplasm
  Function: Catalyzes the ATP-dependent 2-thiolation of cytidine in position 32 of tRNA, to form 2-thiocytidine (s(2)C32). The sulfur atoms are provided by the cysteine/cysteine desulfurase (IscS) system.
  Evidence for the pathway: by sequence model

Pathway: tRNA modification in Shewanella frigidimarina (strain NCIMB 400).
